AgqC, O-methyltransferase (MITE MITE0000082; uniprot I0HIZ1, genpept BAL92978.1)

Organism: Actinoplanes missouriensis 431
Cluster: 6-anteisoheptadecyl-4-O-dihydrogeranyl-2-methoxyhydroquinone, 6-isoheptadecyl-4-O-dihydrogeranyl-2-methoxyhydroquinone, 6-isopalmityl-4-O-geranyl-2-methoxyhydroquinone, 6-palmityl-4-O-geranyl-2-methoxyhydroquinone (MIBiG BGC0001077)

Reaction 1: methylation
  CC(C)CCCCCCCCCCCCCc1cc(O)cc(O)c1O => COc1cc(O)cc(CCCCCCCCCCCCCC(C)C)c1O [intermediate]
  reaction SMARTS: [#6:1]-[#6:2](-[#6:4]-[#6:5]-[#6:6]-[#6:7]-[#6:8]-[#6:9]-[#6:10]-[#6:11]-[#6:12]-[#6:13]-[#6:14]-[#6:15]-[#6:16]-[#6:17]1:[#6:24](-[#8:25]):[#6:22](-[#8:23]):[#6:21]:[#6:19](-[#8:20]):[#6:18]:1)-[#6:3]>>[#6]-[#8:23]-[#6:22]1:[#6:24](-[#8:25]):[#6:17](-[#6:16]-[#6:15]-[#6:14]-[#6:13]-[#6:12]-[#6:11]-[#6:10]-[#6:9]-[#6:8]-[#6:7]-[#6:6]-[#6:5]-[#6:4]-[#6:2](-[#6:1])-[#6:3]):[#6:18]:[#6:19](-[#8:20]):[#6:21]:1
  evidence: Heterologous expression; doi:10.1002/cbic.201000628
Reaction 2: methylation
  CC(C)CCCCCCCCCCCCc1cc(O)cc(O)c1O => COc1cc(O)cc(CCCCCCCCCCCCC(C)C)c1O [intermediate]
  reaction SMARTS: [#6:1]-[#6:2](-[#6:4]-[#6:5]-[#6:6]-[#6:7]-[#6:8]-[#6:9]-[#6:10]-[#6:11]-[#6:12]-[#6:13]-[#6:14]-[#6:15]-[#6:16]1:[#6:23](-[#8:24]):[#6:21](-[#8:22]):[#6:20]:[#6:18](-[#8:19]):[#6:17]:1)-[#6:3]>>[#6]-[#8:22]-[#6:21]1:[#6:23](-[#8:24]):[#6:16](-[#6:15]-[#6:14]-[#6:13]-[#6:12]-[#6:11]-[#6:10]-[#6:9]-[#6:8]-[#6:7]-[#6:6]-[#6:5]-[#6:4]-[#6:2](-[#6:1])-[#6:3]):[#6:17]:[#6:18](-[#8:19]):[#6:20]:1
  evidence: Heterologous expression; doi:10.1002/cbic.201000628
Reaction 3: methylation
  CCC(C)CCCCCCCCCCCCc1cc(O)cc(O)c1O => CCC(C)CCCCCCCCCCCCc1cc(O)cc(OC)c1O [intermediate]
  reaction SMARTS: [#6:1]-[#6:2]-[#6:3](-[#6:5]-[#6:6]-[#6:7]-[#6:8]-[#6:9]-[#6:10]-[#6:11]-[#6:12]-[#6:13]-[#6:14]-[#6:15]-[#6:16]-[#6:17]1:[#6:24](-[#8:25]):[#6:22](-[#8:23]):[#6:21]:[#6:19](-[#8:20]):[#6:18]:1)-[#6:4]>>[#6:1]-[#6:2]-[#6:3](-[#6:5]-[#6:6]-[#6:7]-[#6:8]-[#6:9]-[#6:10]-[#6:11]-[#6:12]-[#6:13]-[#6:14]-[#6:15]-[#6:16]-[#6:17]1:[#6:24](-[#8:25]):[#6:22](-[#8:23]-[#6]):[#6:21]:[#6:19](-[#8:20]):[#6:18]:1)-[#6:4]
  evidence: Heterologous expression; doi:10.1002/cbic.201000628
Reaction 4: methylation
  CCCCCCCCCCCCCCCc1cc(O)cc(O)c1O => CCCCCCCCCCCCCCCc1cc(O)cc(OC)c1O [intermediate]
  reaction SMARTS: [#6:1]-[#6:2]-[#6:3]-[#6:4]-[#6:5]-[#6:6]-[#6:7]-[#6:8]-[#6:9]-[#6:10]-[#6:11]-[#6:12]-[#6:13]-[#6:14]-[#6:15]-[#6:16]1:[#6:23](-[#8:24]):[#6:21](-[#8:22]):[#6:20]:[#6:18](-[#8:19]):[#6:17]:1>>[#6:1]-[#6:2]-[#6:3]-[#6:4]-[#6:5]-[#6:6]-[#6:7]-[#6:8]-[#6:9]-[#6:10]-[#6:11]-[#6:12]-[#6:13]-[#6:14]-[#6:15]-[#6:16]1:[#6:23](-[#8:24]):[#6:21](-[#8:22]-[#6]):[#6:20]:[#6:18](-[#8:19]):[#6:17]:1
  evidence: Heterologous expression; doi:10.1002/cbic.201000628

References: doi:10.1002/cbic.201000628